RAB12 (RAB12, member RAS oncogene family)
Homo sapiens, PhosphoSitePlus regulatory sites

Protein type: G protein; G protein, monomeric; G protein, monomeric, Rab
UniProt: Q6IQ22

Modified sites with a known effect (1):
- S106 phosphorylation: AGQERFNsITSAYYR | domain Ras | process: autophagy, inhibited | PMID 34515301
